Menaquinone biosynthesis in Serratia proteamaculans (strain 568)

Class: Quinol/quinone metabolism

Member: 2-succinyl-5-enolpyruvyl-6-hydroxy-3-cyclohexene-1-carboxylate synthase, gene menD (Spro_3283), UniProt A8GGZ1, EC 2.2.1.9
  isochorismate + 2-oxoglutarate + H(+) = 5-enolpyruvoyl-6-hydroxy-2-succinyl-cyclohex-3-ene-1-carboxylate + CO2 [RHEA:25593]
  Cofactors: Mg(2+), Mn(2+), thiamine diphosphate
  Evidence for the pathway: by sequence model
Member: 2-succinyl-6-hydroxy-2,4-cyclohexadiene-1-carboxylate synthase, gene menH (Spro_3282), UniProt A8GGZ0, EC 4.2.99.20
  5-enolpyruvoyl-6-hydroxy-2-succinyl-cyclohex-3-ene-1-carboxylate = (1R,6R)-6-hydroxy-2-succinyl-cyclohexa-2,4-diene-1-carboxylate + pyruvate [RHEA:25597]
  Function: Catalyzes a proton abstraction reaction that results in 2,5-elimination of pyruvate from 2-succinyl-5-enolpyruvyl-6-hydroxy-3-cyclohexene-1-carboxylate (SEPHCHC) and the formation of 2-succinyl-6-hydroxy-2,4-cyclohexadiene-1-carboxylate (SHCHC).
  Evidence for the pathway: by sequence model

Sub-pathway: menaquinol from 1,4-dihydroxy-2-naphthoate
Step 2 of 2: Ubiquinone/menaquinone biosynthesis C-methyltransferase UbiE, gene ubiE (Spro_0248), UniProt A8G8B8, EC 2.1.1.163, 2.1.1.201
  a 2-demethylmenaquinol + S-adenosyl-L-methionine = a menaquinol + S-adenosyl-L-homocysteine + H(+) [RHEA:42640]
  a 2-methoxy-6-(all-trans-polyprenyl)benzene-1,4-diol + S-adenosyl-L-methionine = a 5-methoxy-2-methyl-3-(all-trans-polyprenyl)benzene-1,4-diol + S-adenosyl-L-homocysteine + H(+) [RHEA:28286]
  Function: Methyltransferase required for the conversion of demethylmenaquinol (DMKH2) to menaquinol (MKH2) and the conversion of 2-polyprenyl-6-methoxy-1,4-benzoquinol (DDMQH2) to 2-polyprenyl-3-methyl-6-methoxy-1,4-benzoquinol (DMQH2).
  Evidence for the pathway: by sequence model
